L-lysine biosynthesis via DAP pathway in Shewanella frigidimarina (strain NCIMB 400)

Class: Amino-acid biosynthesis

Sub-pathway: (S)-tetrahydrodipicolinate from L-aspartate
Step 3 of 4: 4-hydroxy-tetrahydrodipicolinate synthase, gene dapA (Sfri_1864), UniProt Q082V3, EC 4.3.3.7
  L-aspartate 4-semialdehyde + pyruvate = (2S,4S)-4-hydroxy-2,3,4,5-tetrahydrodipicolinate + H2O + H(+) [RHEA:34171]
  Location: Cytoplasm
  Evidence for the pathway: by sequence model
Step 4 of 4: 4-hydroxy-tetrahydrodipicolinate reductase, gene dapB (Sfri_0974), UniProt Q086I8, EC 1.17.1.8
  (S)-2,3,4,5-tetrahydrodipicolinate + NAD(+) + H2O = (2S,4S)-4-hydroxy-2,3,4,5-tetrahydrodipicolinate + NADH + H(+) [RHEA:35323]
  (S)-2,3,4,5-tetrahydrodipicolinate + NADP(+) + H2O = (2S,4S)-4-hydroxy-2,3,4,5-tetrahydrodipicolinate + NADPH + H(+) [RHEA:35331]
  Location: Cytoplasm
  Evidence for the pathway: by sequence model

Sub-pathway: LL-2,6-diaminopimelate from (S)-tetrahydrodipicolinate (succinylase route)
Step 1 of 3: 2,3,4,5-tetrahydropyridine-2,6-dicarboxylate N-succinyltransferase, gene dapD (Sfri_1267), UniProt Q085E5, EC 2.3.1.117
  (S)-2,3,4,5-tetrahydrodipicolinate + succinyl-CoA + H2O = (S)-2-succinylamino-6-oxoheptanedioate + CoA [RHEA:17325]
  Location: Cytoplasm
  Evidence for the pathway: by sequence model
Step 3 of 3: Succinyl-diaminopimelate desuccinylase, gene dapE (Sfri_1765), UniProt Q083F0, EC 3.5.1.18
  N-succinyl-(2S,6S)-2,6-diaminopimelate + H2O = (2S,6S)-2,6-diaminopimelate + succinate [RHEA:22608]
  Cofactors: Zn(2+), Co(2+)
  Evidence for the pathway: by sequence model

Sub-pathway: DL-2,6-diaminopimelate from LL-2,6-diaminopimelate
Step 1 of 1: Diaminopimelate epimerase, gene dapF (Sfri_0445), UniProt Q088K8, EC 5.1.1.7
  (2S,6S)-2,6-diaminopimelate = meso-2,6-diaminopimelate [RHEA:15393]
  Location: Cytoplasm
  Evidence for the pathway: by sequence model
